One subsystem of  (BioModels MODEL2408040001), a genome-scale metabolic model of an unnamed organism: 5 reactions.

reaction | equation | compartment | EC | gene rule | PMID
glycerol-3-phosphate cytidylyltransferase | H+ + Glycerol 3-phosphate + CTP -> Diphosphate + CDPglycerol | cytoplasm | 2.7.7.39 | - | -
glycerol teichoic acid synthesis (no sub, n=25) | N-Acetyl-D-glucosamine + UDP-N-acetyl-D-mannosamine + 25 CDPglycerol -> 26 H+ + UDP + 25 CMP + glycerol teichoic acid (n=25), unlinked, unsubstituted | cytoplasm | - | - | -
glycerol techoic acid synthesis (D-ala, n=25) | 25 D-Alanine + 25 ATP + N-Acetyl-D-glucosamine + UDP-N-acetyl-D-mannosamine + 25 CDPglycerol -> 26 H+ + 25 AMP + 25 Diphosphate + UDP + 25 CMP + glycerol teichoic acid (n=25), unlinked, D-ala substituted | cytoplasm | - | - | -
glycerol teichoic acid synthesis (n=25, glucose sub) | N-Acetyl-D-glucosamine + 25 UDPglucose + UDP-N-acetyl-D-mannosamine + 25 CDPglycerol -> 51 H+ + 26 UDP + 25 CMP + glycerol teichoic acid (n=25), unlinked, glucose substituted | cytoplasm | - | - | -
Tag O reaction for initiation of teichoic acid | 2 H2O + UDP-N-acetyl-D-glucosamine -> 2 H+ + N-Acetyl-D-glucosamine + Phosphate + UMP | cytoplasm | - | - | -

Subsystem: Teichoic Acid Biosynthesis